7-hydroxy-chlorophyll a (cpd29945) in ModelSEED biochemistry

Formed in:
- NADH + H+ + Chlorophyll b <=> NAD + 7-hydroxy-chlorophyll a (rxn32208)
- NADPH + H+ + Chlorophyll b <=> NADP + 7-hydroxy-chlorophyll a (rxn32496)
Consumed in:
- H2O + NADP + 7-hydroxy-chlorophyll a <=> NADPH + O2 + H+ + Chlorophyll a (rxn32540)